Curated chemical-gene interactions, Comparative Toxicogenomics Database
Organism: Gallus gallus

The compound results in increased expression of mRNA:
- STAT6 (PMID 29288730)

Interactions in context:
- the compound promotes the reaction [OVAL protein results in increased expression of IL13 mRNA] (PMID 29288730)
- the compound promotes the reaction [OVAL protein results in increased expression of IL4 mRNA] (PMID 29288730)
- [the compound co-treated with OVAL protein] results in increased expression of IL4RA mRNA (PMID 29288730)
- the compound promotes the reaction [OVAL protein results in increased expression of IL5 mRNA] (PMID 29288730)
- the compound promotes the reaction [OVAL protein results in increased expression of JAK1 mRNA] (PMID 29288730)
- the compound promotes the reaction [OVAL protein results in increased expression of MUC5AC mRNA] (PMID 29288730)
- the compound promotes the reaction [OVAL protein results in increased expression of STAT6 mRNA] (PMID 29288730)
- the compound promotes the reaction [OVAL protein results in increased expression of TNF mRNA] (PMID 29288730)

Effects on cell and tissue processes:
- the compound promotes the reaction [OVAL protein results in increased eosinophil migration], in Lung (PMID 29288730)
- the compound results in increased hydrogen peroxide biosynthetic process, in Lung (PMID 29288730)
- the compound promotes the reaction [OVAL protein results in increased leukocyte migration involved in inflammatory response], in Lung, Eosinophils (PMID 29288730)
- the compound promotes the reaction [OVAL protein results in increased leukocyte migration involved in inflammatory response], in Lung, Neutrophils (PMID 29288730)
- [the compound co-treated with OVAL protein] results in increased lipid catabolic process, in Lung (PMID 29288730)
- the compound promotes the reaction [OVAL protein results in increased lymphocyte migration], in Lung (PMID 29288730)
- the compound promotes the reaction [OVAL protein results in increased mucus secretion], in Lung (PMID 29288730)
- the compound promotes the reaction [OVAL protein results in increased neutrophil migration], in Lung (PMID 29288730)
- the compound promotes the reaction [OVAL protein results in decreased superoxide dismutase activity], in Lung (PMID 29288730)

Compound: Sulfur Dioxide (MeSH D013458)
